# Hydroxytamoxifen <=> Endoxifen
KEGG reaction R08269

Equation:
Hydroxytamoxifen <=> Endoxifen

Compounds:
- Hydroxytamoxifen (C05011, C26H29NO2)
- Endoxifen (C16547, C25H27NO2)

Substrate-product pairs:
- Hydroxytamoxifen / Endoxifen (RC00181)

Pathways:
- Drug metabolism - cytochrome P450 (map00982)

Enzymes:
- (EC 1.14.14.-)

Orthologs:
- cytochrome P450 family 3 subfamily A4 (CYP3A4, K17689): human CYP3A4

Comment:
- CYP3A4: N-demethylation
- incomplete reaction
